MNXR120026: matairesinol hydroxylase

Reaction: (-)-thujaplicatin (MNXM147624) + NADP(+) (MNXM5) + H2O (WATER) = H(+) (MNXM1) + (-)-matairesinol (MNXM728120) + O2 (MNXM735438) + NADPH (MNXM738702)
Mass and charge balanced.
EC numbers: 1.14.13

The same reaction in each source database:
- MetaCyc RXN-16340 (matairesinol hydroxylase): (-)-matairesinol + NADPH + H+ + dioxygen => (-)-thujaplicatin + NADP+ + H2O
- ModelSEED rxn45687 (matairesinol hydroxylase): NADPH + O2 + H+ + Matairesinol = H2O + NADP + (-)-thujaplicatin
